RHEA:15617: iron--cytochrome-c reductase

Enzyme classification: EC 1.16.2.1, iron--cytochrome-c reductase
Equation: Fe(3+) + Fe(II)-[cytochrome c] = Fe(2+) + Fe(III)-[cytochrome c]
Left side:
- Fe(3+) [iron(3+)]: CHEBI:29034; formula Fe, charge 3; SMILES [Fe+3]
- Fe(II)-[cytochrome c]: GENERIC:10350; reactive part Fe(2+) (CHEBI:29033)
Right side:
- Fe(2+) [iron(2+)]: CHEBI:29033; formula Fe, charge 2; SMILES [Fe+2]
- Fe(III)-[cytochrome c]: GENERIC:14399; reactive part Fe(3+) (CHEBI:29034)
Reaction SMILES (left to right): [Fe+3].[Fe+2]>>[Fe+2].[Fe+3]
Status: approved, chemically balanced.
Gene Ontology function: GO:0047726 iron-cytochrome-c reductase activity
Cross-references: MetaCyc IRON--CYTOCHROME-C-REDUCTASE-RXN; KEGG R05318

Literature: PMID:4288725
